Oxiconazole
KEGG drug group DG00367

Class:
- Antifungal
- DG01883  Imidazole antifungal

Members:
- D08313  Oxiconazole (INN)
- D00885  Oxiconazole nitrate (JAN/USAN)  <JP/US>

Comment:
- ATC code: D01AC11 G01AF17
